Curated chemical-gene interactions, Comparative Toxicogenomics Database
Organism: Mus musculus

Interactions in context:
- PLA2G4A protein promotes the reaction [[Zymosan co-treated with Lipopolysaccharides] results in increased metabolism of the compound] (PMID 16787386)
- PLAA protein affects the abundance of the compound (PMID 11094054)
- PTGS1 protein promotes the reaction [[Zymosan co-treated with Lipopolysaccharides] results in increased metabolism of the compound] (PMID 16787386)
- PTGS1 protein promotes the reaction [[Zymosan co-treated with Lipopolysaccharides] results in increased metabolism of the compound analog] (PMID 16787386)

Compound: Prostaglandins (MeSH D011453)
